# Vasopressin
KEGG drug group DG00496

Class
* Cardiovascular agent
* DG01952  Vasopressin analog

Members
* D00101  Vasopressin (JP19/USP)  <JP/US>
* D09820  Vasopressin tannate (JAN)

Comment
* ATC code: H01BA01
